Compound: Bifenox
KEGG compound C11066
Also called: MC-4379

Properties:
  Formula: C14H9Cl2NO5
  Exact mass: 340.9858
  Mol weight: 342.13

Classification:
  Pesticides > Pesticides > Herbicides > Diphenyl ether herbicide

Cross-references:
  CAS: 42576-02-3
  PubChem: 13248
  ChEBI: 6613
  NIKKAJI: J3.509B
